Schematic model of GEMS molecular cascade mediating the enhancement of stress-related memories
The enhancement of stress-related memory by glucocorticoids depends on synapsin-Ia/Ib. J-M Revest, et al. Mol Psychiatry. 2010 Dec;15(12):1140-1151. PMC2990189, F5

Schematic model of GEMS molecular cascade mediating the enhancement of stress-related memories. During stress, the increase in glucocorticoid secretion (1) activates the glucocorticoid receptors (GR) inducing its nuclear translocation (2). GR trigger the synthesis of the transcription factor Egr-1 (3) and then the activation of the MAPK pathway (4), which further increases Egr-1 production (5). Egr-1 stimulates the transcription of synapsin-Ia/Ib (6), which increases the number of SVs bound to actin and in this way the pool of readily releasable neurotransmitters. Activated MAPK do not modify synapsin-I expression, but induce their phosphorylation (7). Phosphorylated synapsin-Ia/Ib releases SVs bound to actin (8) allowing their transport to the pre-synaptic membrane (9) and neurotransmitter release (10). The double action of GR-induced Egr-1 expression and MAPK activation on both synapsin-I synthesis and phosphorylation can guarantee a sustained increase in neurotransmitter release. Specifically, an increase in glutamate release is likely to mediate the enhancement of stress-related memories that can be blocked both by inhibiting MAPK phosphorylation and synapsin-I expression. This model is based on several studies, including ours, which are discussed in the main text.

Candidate Homo sapiens genes, from OCR of the figure and alias matching: MAPK3, ACTA2, MAPK1, ACTC1, ACTG1, ACTA1, EGR1, ACTG2, ACTB
